NCAPH Promotes the Proliferation of Prostate Cancer Cells Via Modulating the E2F1 Mediated PI3K/AKT/mTOR Axis
NCAPH Promotes the Proliferation of Prostate Cancer Cells Via Modulating the E2F1 Mediated PI3K/AKT/mTOR Axis. Qing Shi, et al. Int J Med Sci. 2025;22(4). PMC11843152, F7

Schematic representation of NCAPH promotes the progression of prostate cancer through activating E2F1 mediated PI3K/AKT/mTOR signaling pathway

Possible Homo sapiens genes, matched automatically to the figure's text: E2F1, CDK1, NCAPH, CCNB1, MTOR
